Pathway figure: PI3K/AKT/mTOR signalling pathway in GIST
Paper: The Mechanisms of Imatinib Resistance in Gastrointestinal Stromal Tumours: Theoretical Basis and Therapeutic Aspect. Nuerbiye Abudurexiti, et al. J Cell Mol Med. 2025 Nov;29(21). PMC12613292, F3
Candidate Homo sapiens genes, from OCR of the figure and alias matching: KIT, PDGFRA, MTOR, TK1, TK2, NF1, PTEN, JAK2, BRAF, STAT3, PDK1

Caption: PI3K/AKT/mTOR signalling pathway in GIST. KIT mutations most frequently occur in exon 11, with additional mutations in exons 9, 13, and 17. The subsequent intracellular signalling network is centrally mediated through the PI3K/AKT/mTOR pathway, which promotes tumour growth and proliferation. Therapeutic strategies are increasingly focused on deploying specific inhibitors against key signalling nodes—such as PI3K, AKT, mTOR, and the RAS/MAPK pathway—to suppress this oncogenic cascade
